A compound

Properties:
Formula: NaHCO3
Exact mass: 83.9823
Mol weight: 84.01

This compound is Sodium bicarbonate.
KEGG compound C12603
Also called: Sodium hydrogencarbonate

Comment:
Same as: D01203

Cross-references:
CAS: 144-55-8
PubChem: 582993
ChEBI: 32139
J-GLOBAL: J44.042F
